Organism: Homo sapiens

Steps:

Reaction 1: Phosphorylation
UDP + ADP <=> UTP + AMP
Compartment: cell
Catalysed by: AK3L1
Follows, from another pathway: ATP + UMP = ADP + UDP ( Pyrimidine Nucleotides and Nucleosides metabolism )

Members (1): AK3

Name of the pathway: UTP + AMP = UDP + ADP ( Pyrimidine Nucleotides and Nucleosides metabolism )
INOH (Pathway Commons 12) MI0031344